Organism: Enterococcus faecalis V583
Source: CollecTF

Repressed targets (2):
- EF3327: site TGTAAGCGTTAACA at NC_004668.1:3212040-3212053, Beta-gal reporter assay, EMSA, Site directed mutagenesis, Visual sequence inspection, Western blot (quantitative) expression analysis, PMID 21989394; site TGTAAACGGTGACA at NC_004668.1:3212152-3212165, Beta-gal reporter assay, EMSA, Site directed mutagenesis, Visual sequence inspection, Western blot (quantitative) expression analysis, PMID 21989394
- EF3326: site TGAAAGCGTTATCCA at NC_004668.1:3211608-3211622, Beta-gal reporter assay, EMSA, Site directed mutagenesis, Visual sequence inspection, Western blot (quantitative) expression analysis, PMID 21989394

Regulon: CcpA regulon
Regulator gene: H7C6V6
